DLGAP3: pathway-derived functional interactions
Reactome functional interaction network. Organism: Homo sapiens.

- DLGAP3 is functionally linked, without direction, to [same complex, shared input] DBNL, DLG2, DLG3, DLG4, GRM1, GRM5, HOMER1, HOMER2, HOMER3, NLGN1, NLGN2, NLGN3, NLGN4X, NLGN4Y, NRXN1, NRXN2, NRXN3, SHANK1, SHANK2, SHANK3.